Reaction: H2O + 2'-Fucosyllactose <-> beta-D-Lactose + L-Fucose (SABIO-RK)
MetaNetX Reaction: MNXR131291

Bifidobacterium bifidum: 1,2-alpha-L-fucosidase (EC 3.2.1.63), afcA (Q6JV24). Source: Molecular cloning and characterization of Bifidobacterium bifidum 1,2-alpha-L-fucosidase (AfcA), a novel inverting glycosidase (glycoside hydrolase family 95) (PMID 15262925).
  - H2O + 2'-Fucosyllactose => L-Fucose + beta-D-Lactose; rate law Michaelis-Menten; recombinant; pH 6.5, 37 °C; concentration(2'-Fucosyllactose) 5e-05 to 0.002 M, Km(2'-Fucosyllactose) 0.00053 M, Vmax 2.667e-05 mol s^-1 g^-1